Zika Virus Infection of Sertoli Cells Alters Protein Expression Involved in Activated Immune and Antiviral Response Pathways, Carbohydrate Metabolism and Cardiovascular Disease
Zika Virus Infection of Sertoli Cells Alters Protein Expression Involved in Activated Immune and Antiviral Response Pathways, Carbohydrate Metabolism and Cardiovascular Disease. Mahamud-ur Rashid, et al. Viruses. 2022 Feb;14(2):377. PMC8878972, F7

ZIKV infection impacts carbohydrate metabolism in HSerC. (A) Proteins and enzymes involved in glycolysis and gluconeogenesis pathways affected by ZIKV infection at I. 5 dpi, II. 3 dpi and III. 7 dpi. IPA predicted the impact of ZIKV infection on (B) glycolysis pathway at 5 dpi in Sertoli cells. (C) Proteins involved in carbohydrate metabolism and energy production in cells affected by ZIKV infection. Red and green represent up-regulation and down-regulation of protein levels, respectively. Abbreviations. Dpi = Days post infection.

Possible Homo sapiens genes, matched automatically to the figure's text: PARP14, SLC2A1, FABP1, SLC2A3, FOXO3, PGAM1, CSF1, ALDOA, FGF7, GYS1, PGK1, MANBA, CD44, ACOT13, SLC39A14, HAS2, LYN, GFPT2, FABP3, CXCL8, PKM, PLA2G12A, MTMR2, OAS1, PLSCR1, LUM, ST3GAL1, GNS, COL2A1, SERP1, DCN, APOD, PLCB3
Possible Mus musculus genes, matched automatically to the figure's text: Parp14, Slc2a1, Fabp1, Slc2a3, Foxo3, Pgam1, Csf1, Aldoa, Fgf7, Gys1, Pgk1, Manba, Cd44, Acot13, Slc39a14, Has2, Lyn, Gfpt2, Fabp3, Pkm, Pla2g12a, Mtmr2, Plscr1, H20, Lum, St3gal1, Gns, Col2a1, Serp1, Dcn, Apod, Plcb3
